Pathway figure: Molecular Mechanisms of Plant Responses to Salt Stress
Paper: Molecular Mechanisms of Plant Responses to Salt Stress. Liang Ma, et al. Front Plant Sci. 2022;13:934877. PMC9271918, F1
Text mining of the figure suggests these Homo sapiens genes: AKT1, BIN2, SOS2, SOS1

Caption: Salt stress signal transduction in plants. The SOS pathway, consisting of SOS3, SCaBP8, SOS2, and SOS1, is essential for decoding salt-induced calcium signals and maintaining ionic homeostasis in the plant cell. 14-3-3, GIGANTEA (GI), ABI2, and BIN2 proteins negatively regulate SOS pathway activity by directly interacting with SOS2 and repressing its kinase activity. PKS5-mediated phosphorylation of SOS2 enhances its interaction with 14-3-3, thereby inhibiting and maintaining basal levels of SOS2 activity under normal conditions. Arabidopsis K+ TRANSPORTER 1 (AKT1) activity is repressed by SCaBP8. GIPCs might function as monovalent-cation sensors that bind to Na+ and initiate calcium influx, which further activates the SOS pathway. AtANN4, a putative calcium-permeable transporter, might also generate calcium influx to activate the SOS pathway under salt stress. OSCA1 functions as an osmosensor to generate osmotic Ca2+signaling in response to osmotic stress. Feedback regulation of AtANN4 by the SOS pathway is required to fine-tune the formation and duration of salt-induced calcium influx and long-term salt stress responses. Phosphatidylinositol (PI) directly binds to the C-terminus of the plasma membrane (PM) H+-ATPase AHA2 to repress its activity. PI is converted into phosphatidylinositol 4-phosphate (PI4P) to release the inhibition of AHA2 under salt stress. PI4P binds to and activates the PM Na+/H+ antiporter SOS1. PIP3 and RLK7 accumulate under salt stress, and the PIP3-RLK7 interaction contributes to the activation of RLK7, resulting in the activation of MPK3/6 to transduce stress signals. MAP kinase cascades are involved in regulating salt stress signal transduction. RAFs are required for the phosphorylation and activation of SnRK2s in response to salt-induced osmotic stress, and SnRK2 activity is amplified by auto-phosphorylation. In the nucleus, several specific transcription factors that are downstream targets of MPKs and SnRK2s bind to and activate the expression of salt stress-responsive genes. In the vacuole, NHXs, CAX1, the vacuolar Ca2+/H+ antiporter and vacuolar H+-ATPase (VHA) exclude Na+ from the cell. The dashed lines indicate regulatory roles under normal conditions.
